Organism: Saccharomyces cerevisiae S288C
EC: 6.5.1.1
Location: Nucleus. Mitochondrion
General function: Involved in DNA ligase (ATP) activity
Specific function: DNA ligase that seals nicks in double-stranded DNA during DNA replication, DNA recombination and DNA repair. The mitochondrial form is required for mitochondrial DNA maintenance but is non-essential while the nuclear form is essential for cell viability

Metabolites
Adenosine monophosphate

Gene Ontology
Function: binding; nucleoside binding; purine nucleoside binding; adenyl nucleotide binding; adenyl ribonucleotide binding; ATP binding; nucleic acid binding; DNA ligase (ATP) activity; catalytic activity; DNA binding; ligase activity, forming phosphoric ester bonds; DNA ligase activity; ligase activity
Process: DNA recombination; DNA repair; cellular macromolecule metabolic process; DNA metabolic process; DNA replication; metabolic process; macromolecule metabolic process; DNA ligation; DNA ligation involved in DNA repair

References
PMID 3909103, PMID 9169867, PMID 17322287, PMID 8483449, PMID 10531002, PMID 14562106, PMID 17287358, PMID 17563356, PMID 18407956

Protein: DNA ligase 1 (CDC9, YDL164C, UniProt P04819); also called DNA ligase I, Polydeoxyribonucleotide synthase [ATP] 1